Reaction: H2O + (S)-2-Methyl-3-oxopropanoyl-CoA <-> Coenzyme A + Methylmalonate (SABIO-RK)
Pathways: Metabolic pathways; Propanoate metabolism; Valine, leucine and isoleucine degradation
KEGG Reaction: R02764
MetaNetX Reaction: MNXR105351
Rhea Reaction: 17347
MetaCyc Reaction: S-METHYLMALONYL-COA-HYDROLASE-RXN

Rattus norvegicus: (S)-methylmalonyl-CoA hydrolase (EC 3.1.2.17). Source: Recognition, isolation, and characterization of rat liver D-methylmalonyl coenzyme A hydrolase (PMID 6885824).
  - (S)-2-Methyl-3-oxopropanoyl-CoA + H2O => Coenzyme A + Methylmalonate; tissue liver; rate law Michaelis-Menten; pH 7, 30 °C; Km((S)-2-Methyl-3-oxopropanoyl-CoA) 0.0007 M, concentration((S)-2-Methyl-3-oxopropanoyl-CoA) 8.6e-05 to 0.0022 M, kcat 23.33 s^-1